MNXR141432: reaction in the MetaNetX namespace

Reaction: Ala-Ala-Ala (MNXM729457) + H2O (WATER) = alanine (MNXM733981) + alanylalanine (MNXM739337)
Mass and charge balanced.
Compounds:
- Ala-Ala-Ala (MNXM729457; sabiorkM:25674), C9H17N3O4, charge 0, SMILES CC(N)C(O)=NC(C)C(O)=NC(C)C(=O)O
- H2O (WATER; mnx:WATER), H2O, charge 0, SMILES [H]O[H]
- alanine (MNXM733981; chebi:16449), C3H7NO2, charge 0, SMILES CC(N)C(=O)O
- alanylalanine (MNXM739337; chebi:140570), C6H12N2O3, charge 0, SMILES CC(N)C(=O)NC(C)C(=O)O
EC numbers: 3.4.11

The same reaction in each source database:
- SABIO-RK 10685: H2O + Ala-Ala-Ala = Alanine + Ala-Ala
